Pathway: UMP biosynthesis via de novo pathway
Organism: Paramagnetospirillum magneticum (strain ATCC 700264 / AMB-1) (Magnetospirillum magneticum)

Class: Pyrimidine metabolism

Sub-pathway: (S)-dihydroorotate from bicarbonate
Step 2 of 3: Aspartate carbamoyltransferase catalytic subunit, gene pyrB (amb3615), UniProt Q2W156, EC 2.1.3.2
  carbamoyl phosphate + L-aspartate = N-carbamoyl-L-aspartate + phosphate + H(+) [RHEA:20013]
  Function: Catalyzes the condensation of carbamoyl phosphate and aspartate to form carbamoyl aspartate and inorganic phosphate, the committed step in the de novo pyrimidine nucleotide biosynthesis pathway.
  Evidence for the pathway: by sequence model

Sub-pathway: UMP from orotate
Step 2 of 2: Orotidine 5'-phosphate decarboxylase, gene pyrF (amb4002), UniProt Q2W019, EC 4.1.1.23
  orotidine 5'-phosphate + H(+) = UMP + CO2 [RHEA:11596]
  Evidence for the pathway: by sequence model
